Vinca Alkaloids
Homo sapiens, Comparative Toxicogenomics Database, MeSH D014748

Interactions in context:
- [cnidiadin results in decreased activity of ABCB1 protein] which results in increased susceptibility to Vinca Alkaloids (PMID 15824923)
